Reaction: NAD+ + H2O + Succinate semialdehyde <-> NADH + H+ + Succinate (SABIO-RK)

Acinetobacter baylyi: succinate-semialdehyde dehydrogenase (NAD+) (EC 1.2.1.24), tgnE (Q6F9G0). Source: Elucidation of the trigonelline degradation pathway reveals previously undescribed enzymes and metabolites (PMID 29686076).
  H2O + NAD+ + Succinate semialdehyde => H+ + Succinate + NADH; rate law Michaelis-Menten; recombinant; 25 °C; kcat 61.5 ± 6.8 s^-1, concentration(Succinate semialdehyde) 0.00025 M, kcat/Km(NAD+) 5.7e+05 M^-1 s^-1, Km(NAD+) 0.000107 ± 8e-06 M
  NAD+ + H2O + Succinate semialdehyde => Succinate + H+ + NADH; rate law Michaelis-Menten; recombinant; 25 °C; concentration(NAD+) 0.005 M, kcat/Km(Succinate semialdehyde) 8.5e+05 M^-1 s^-1, Km(Succinate semialdehyde) 7.2e-05 ± 1.1e-05 M
Acinetobacter baylyi: 2,5-dioxovalerate dehydrogenase (EC 1.2.1.26), ACIAD0131 (Q6FFQ0). Source: New insights into the alternative D-glucarate degradation pathway (PMID 18364348).
  Succinate semialdehyde + H2O + NAD+ => NADH + Succinate + H+; rate law Michaelis-Menten; recombinant; pH 7.5, 22 °C; kcat 0.05 ± 0.01 s^-1, Km(Succinate semialdehyde) 0.00166 ± 0.0002 M, kcat/Km(Succinate semialdehyde) 30 M^-1 s^-1, concentration(NAD+) 0.004 M
Bos taurus: aldehyde dehydrogenase (NAD+) (EC 1.2.1.3).
  Succinate semialdehyde + NAD+ + H2O => Succinate + NADH + H+; rate law Michaelis-Menten; concentration(Succinate semialdehyde) 0 to 0.01 M, kcat/Km(Succinate semialdehyde) 215 M^-1 s^-1, Km(Succinate semialdehyde) 0.00354 M, kcat 0.76 s^-1, Vmax 6.667e-06 mol s^-1 g^-1
Homo sapiens: succinate-semialdehyde dehydrogenase (NAD+) (EC 1.2.1.24).
  H2O + NAD+ + Succinate semialdehyde => Succinate + NADH + H+; rate law Michaelis-Menten; pH 9, 25 °C; concentration(NAD+) 7e-06 to 0.0005 M, concentration(Succinate semialdehyde) 1.2e-05 M, Vmax 0.001133 mol s^-1 g^-1, Km(NAD+) 4e-05 M
  Succinate semialdehyde + NAD+ + H2O => Succinate + NADH + H+; rate law Noncompetitive inhibition; recombinant; pH 7.2, 37 °C; concentration(Succinate semialdehyde) 0.0001 M, Ki(AMP) 0.00085 M, concentration(AMP) 0 to 0.001 M, concentration(NAD+) 4e-05 to 0.0002 M
Homo sapiens: succinate-semialdehyde dehydrogenase (NAD+) (EC 1.2.1.24), ALDH5A1 (P51649). Source: Human brain high Km aldehyde dehydrogenase: purification, characterization, and identification as NAD+ -dependent succinic semialdehyde dehydrogenase (PMID 3190233).
  H2O + Succinate semialdehyde + NAD+ => Succinate + H+ + NADH; tissue brain; rate law Michaelis-Menten; pH 9, 25 °C; concentration(NAD+) 0.0005 M, concentration(Succinate semialdehyde) 1e-06 to 1e-05 M, Km(Succinate semialdehyde) 7e-07 to 2e-06 M, Vmax 0.001133 mol s^-1 g^-1
Homo sapiens: succinate-semialdehyde dehydrogenase (NAD+) (EC 1.2.1.24), ALDH5A1 (P51649). Source: Purification and properties of two succinate semialdehyde dehydrogenases from human brain (PMID 656447).
  Succinate semialdehyde + H2O + NAD+ => NADH + Succinate + H+; tissue brain
  NAD+ + H2O + Succinate semialdehyde => NADH + Succinate + H+; tissue brain
  Succinate semialdehyde + NAD+ + H2O => Succinate + H+ + NADH; tissue brain; rate law Michaelis-Menten; recombinant; pH 7.2, 37 °C; Km(Succinate semialdehyde) 1.61e-05 M, concentration(NAD+) 0.0003 M
  H2O + Succinate semialdehyde + NAD+ => Succinate + H+ + NADH; tissue brain; rate law Michaelis-Menten; recombinant; pH 7.2, 37 °C; concentration(Succinate semialdehyde) 0.0001 M, Km(NAD+) 1.61e-05 M
  Succinate semialdehyde + H2O + NAD+ => H+ + Succinate + NADH; tissue brain; rate law Michaelis-Menten; recombinant; pH 7.2, 37 °C; concentration(NAD+) 0.0003 M, Km(Succinate semialdehyde) 2e-06 M
  NAD+ + H2O + Succinate semialdehyde => Succinate + H+ + NADH; tissue brain; rate law Michaelis-Menten; recombinant; pH 7.2, 37 °C; concentration(Succinate semialdehyde) 0.0001 M, Km(NAD+) 1.85e-05 M
  Succinate semialdehyde + H2O + NAD+ => H+ + NADH + Succinate; tissue brain; inhibited by AMP; rate law Competitive inhibition; recombinant; pH 7.2, 37 °C; concentration(Succinate semialdehyde) 0.0001 M, concentration(AMP) 0 to 0.005 M, concentration(NAD+) 4e-05 to 0.0002 M, Ki(AMP) 0.00016 M
Homo sapiens: aldehyde dehydrogenase (NAD+) (EC 1.2.1.3).
  NAD+ + Succinate semialdehyde + H2O => Succinate + H+ + NADH; recombinant; pH 8.5, 22 °C; concentration(Succinate semialdehyde) 0 to 0.02 M, concentration(NAD+) 0.001 M, Km(Succinate semialdehyde) 0.001685 M
Homo sapiens: L-glutamate gamma-semialdehyde dehydrogenase (EC 1.2.1.88).
  NAD+ + H2O + Succinate semialdehyde => NADH + Succinate + H+; rate law Michaelis-Menten; pH 7, 25 °C; concentration(NAD+) 0.0005 M, concentration(Succinate semialdehyde) 1e-05 to 0.0025 M, Vmax 9e-06 mol s^-1 g^-1, Km(Succinate semialdehyde) 1e-05 M, Vmax/Km(Succinate semialdehyde) 0.9 l g^-1 s^-1
  H2O + Succinate semialdehyde + NAD+ => Succinate + H+ + NADH; rate law Michaelis-Menten; pH 7, 25 °C; concentration(Succinate semialdehyde) 1.13e-05 M, Km(Succinate semialdehyde) 2.4e-05 M, Vmax 1.117e-05 mol s^-1 g^-1, concentration(NAD+) 3.9e-05 M
  H2O + NAD+ + Succinate semialdehyde => H+ + NADH + Succinate; rate law Michaelis-Menten; pH 8.5, 25 °C; Vmax/Km(Succinate semialdehyde) 0.16 l g^-1 s^-1, Km(Succinate semialdehyde) 2.4e-05 M, concentration(NAD+) 0.0005 M, concentration(Succinate semialdehyde) 1e-05 to 8e-05 M, Vmax 3.833e-06 mol s^-1 g^-1
  Succinate semialdehyde + NAD+ + H2O => NADH + Succinate + H+; rate law Michaelis-Menten; pH 8.5, 25 °C; Vmax/Km(Succinate semialdehyde) 0.03333 l g^-1 s^-1, Km(Succinate semialdehyde) 0.0004 M, concentration(Succinate semialdehyde) 0.00015 to 0.0013 M, concentration(NAD+) 0.0005 M, Vmax 1.433e-05 mol s^-1 g^-1
  H2O + NAD+ + Succinate semialdehyde => H+ + NADH + Succinate; rate law Michaelis-Menten; pH 7, 25 °C; Km(NAD+) 1e-05 M, concentration(NAD+) 2e-06 to 4e-05 M, Vmax 1.267e-05 mol s^-1 g^-1, concentration(Succinate semialdehyde) 0.0005 M
Mycobacterium tuberculosis: succinate-semialdehyde dehydrogenase (NADP+) (EC 1.2.1.79), gabD1 (P9WNX9), gabD2 (P9WNX7). Source: Variant tricarboxylic acid cycle in Mycobacterium tuberculosis: identification of alpha-ketoglutarate decarboxylase (PMID 16027371).
  NAD+ + Succinate semialdehyde + H2O => H+ + NADH + Succinate
Rattus norvegicus: aldehyde dehydrogenase (NAD+) (EC 1.2.1.3). Source: Aldehyde dehydrogenase from rat intestinal mucosa: purification and characterization of an isozyme with high affinity for gamma-aminobutyraldehyde (PMID 10467734).
  H2O + Succinate semialdehyde + NAD+ => Succinate + H+ + NADH; tissue intestinal mucosa; pH 7.4, 37 °C; concentration(Succinate semialdehyde) 0.001 M, Vmax/Km(Succinate semialdehyde) 0.15 s^-1 g^-1, Km(Succinate semialdehyde) 0.005428 ± 0.0007 M, concentration(NAD+) 0.001 M, Vmax 0.000705 ± 0.0001167 M s^-1 g^-1
  H2O + Succinate semialdehyde + NAD+ => NADH + H+ + Succinate; tissue intestinal mucosa; pH 7.4, 37 °C; Vmax 0.001273 ± 0.0001167 M s^-1 g^-1, Vmax/Km(Succinate semialdehyde) 5.05 s^-1 g^-1, Km(Succinate semialdehyde) 0.000252 ± 4e-05 M, concentration(Succinate semialdehyde) 0.001 M, concentration(NAD+) 0.001 M
Rattus norvegicus: L-glutamate gamma-semialdehyde dehydrogenase (EC 1.2.1.88), Aldh4a1 (P0C2X9). Source: Pyrroline 5-carboxylate dehydrogenase of the mitochondrial matrix of rat liver. Purification, physical and kinetic characteristics (PMID 2211729).
  NAD+ + H2O + Succinate semialdehyde => NADH + H+ + Succinate; tissue liver; pH 8.5; specific enz. activity 0.0004517 katal g^-1, Km(Succinate semialdehyde) 6.5e-05 M, Vmax/Km(Succinate semialdehyde) 2e-05 s^-1 g^-1, concentration(NAD+) 0.0005 M, Vmax 1.333e-09 M s^-1 g^-1